Relations of Homo sapiens SLC25A21 in Recon X, through Pathway Commons
These relations were computed from reaction records, so a cited paper may support only one of the underlying steps.

SLC25A21 catalyses a step that follows the step catalysed by ABAT [PMID 7721088, 10407778, 11083877, 15304357]; ABCD1 [PMID 11083877, 14598172]; ACO1 [PMID 8087205, 11083877]; ACO2 [PMID 8087205, 11083877]; ALDH1B1 [PMID 2160277, 11083877]; ALDH2 [PMID 2160277, 11083877]; ALDH3A2 [PMID 2160277, 11083877]; ALDH4A1 [PMID 454616, 2088925, 11083877, 15663181]; ALDH7A1 [PMID 2160277, 11083877]; ALDH9A1 [PMID 2160277, 11083877]; BCAT1 [PMID 6933702, 9165094, 11083877]; BCAT2 [PMID 6933702, 9165094, 11083877]; FASN [PMID 4424886, 4441366, 5099217, 8329439, 10585886, 11083877 and 3 more]; GLUD2 [PMID 3368458, 11083877, 12324473]; GOT1 [PMID 2225456, 3346220, 6930651, 7113743, 11083877, 15189131]; GOT2 [PMID 754189, 1973834, 3346220, 4052435, 6930651, 11083877 and 3 more]; GPT [PMID 9866202, 11083877, 11863375, 16489927]; GPT2 [PMID 9866202, 11083877, 11863375, 16489927]; IDH1 [PMID 319948, 894284, 3003502, 4436326, 5114531, 9866202 and 3 more]; IDH2 [PMID 319948, 894284, 3003502, 4436326, 5114531, 8187868 and 10 more]; IDH3A [PMID 4336621, 10601238, 11083877, 14555658, 16737955, 17432878 and 3 more]; IDH3B [PMID 4336621, 10601238, 11083877, 14555658, 16737955, 17432878 and 3 more]; IDH3G [PMID 4336621, 10601238, 11083877, 14555658, 16737955, 17432878 and 3 more]; KYAT1 [PMID 8908429, 10559215, 10756023, 11083877]; MAN1C1 [PMID 319948, 894284, 3003502, 4436326, 5114531, 11083877].
SLC25A21 catalyses a step that follows the step catalysed by OAT [PMID 1737786, 6819292, 9514741, 11083877]; PSAT1 [PMID 11083877, 12633500]; SLC13A3 [PMID 10099705, 10794676, 11083877]; SLC25A11 [PMID 11083877, 14598172]; SLC7A9 [PMID 11083877, 12739169]; TAT [PMID 1973834, 11083877].
SLC25A21 catalyses a step that precedes the step catalysed by ABAT [PMID 7721088, 10407778, 11083877, 15304357]; ABCD1 [PMID 11083877, 14598172]; ACO1 [PMID 8087205, 11083877]; ACO2 [PMID 8087205, 11083877]; ALDH1B1 [PMID 2160277, 11083877]; ALDH2 [PMID 2160277, 11083877]; ALDH3A2 [PMID 2160277, 11083877]; ALDH4A1 [PMID 454616, 2088925, 11083877, 15663181]; ALDH7A1 [PMID 2160277, 11083877]; ALDH9A1 [PMID 2160277, 11083877]; BBOX1 [PMID 6497835, 9753662, 11083877, 20599753]; BCAT1 [PMID 6933702, 9165094, 11083877, 16141215]; BCAT2 [PMID 6933702, 9165094, 11083877]; DLD [PMID 1542694, 2188967, 9727038, 11083877, 11752427, 15946682]; DLST [PMID 1542694, 2188967, 9727038, 11083877, 11752427, 15946682]; FASN [PMID 4424886, 4441366, 5099217, 8329439, 10585886, 11083877 and 3 more]; GLUD2 [PMID 3368458, 11083877, 12324473]; GOT1 [PMID 2225456, 2241899, 3346220, 6930651, 7113743, 11083877 and 3 more]; GOT2 [PMID 754189, 1973834, 3346220, 6930651, 11083877, 15189131 and 1 more]; GPT [PMID 9866202, 11083877, 11863375, 16489927]; GPT2 [PMID 9866202, 11083877, 11863375, 16489927]; IDH1 [PMID 9866202, 11083877, 16489927, 19935646]; IDH2 [PMID 8187868, 9866202, 11083877, 12234803, 16489927]; KYAT1 [PMID 8908429, 10559215, 10756023, 11083877, 13357462, 15016471]; OAT [PMID 9514741, 11083877].
SLC25A21 catalyses a step that precedes the step catalysed by OGDH [PMID 1542694, 11083877]; PDHX [PMID 1542694, 11083877]; PLOD1 [PMID 11083877]; PLOD3 [PMID 11083877]; SLC13A3 [PMID 10099705, 10794676, 11083877]; SLC25A11 [PMID 11083877, 14598172]; SLC7A9 [PMID 11083877, 12739169]; TAT [PMID 1973834, 11083877, 16602095, 16640556, 21153519]; TMLHE [PMID 627563, 11083877, 11431483, 11802770].
SLC25A21 controls transport of the chemical 2-oxoadipate(2-) [PMID 11083877]; 2-oxoglutarate(2-) [PMID 11083877]; L-2-aminoadipate(1-) [PMID 11083877].